Unraveling chemotherapy-evoked hepatic dysfunction: a deep dive into cyclophosphamide-related liver injury
Unraveling chemotherapy-evoked hepatic dysfunction: a deep dive into cyclophosphamide-related liver injury. Ehab E. Sharata, et al. Naunyn Schmiedebergs Arch Pharmacol. 2025 Sep 27;399(2). PMC12901274, F3

TLR4/MYD88/NF-κB/P38 MAPK signaling pathway

Automatic matches of the figure's words to Homo sapiens gene names (unchecked): AIMP2, ASAH1, SOX3, PHPT1, TLR1, TLR2, TLR3, TLR4, TLR5, TLR6, TLR7, TLR8, TLR9, TLR10, MYD88, CRK, MAPK14, MAPK1, GRAP2, AHSA1, POLDIP2, MAPK11, MAPK12, MAPK13, NFKB1, FOS, FOSB, JUN, JUNB, JUND
